Organism: Homo sapiens

Regulation collected from pathway and interaction resources:
1. Binding partners, no direction known: SMAD9 [HPRD, SPIKE; PMID 15231748]

Intercellular roles and location: ecm, extracellular, intracellular, transmembrane

Target: SIL1
Identifier: Q9H173
Protein name: Nucleotide exchange factor SIL1